MNXR146079: Phospholipase A1 (phosphatidylethanolamine, n-C18:0) (periplasm)

Reaction: octadecanoate + 2-octadecanoyl-sn-glycero-3-phosphoethanolamine zwitterion = phosphatidylethanolamine dioctadecanoyl + H2O
Not balanced or not checked.
Compounds:
- octadecanoate (MNXM236; chebi:25629), C18H35O2, charge -1, SMILES CCCCCCCCCCCCCCCCCC(=O)[O-]
- 2-octadecanoyl-sn-glycero-3-phosphoethanolamine zwitterion (MNXM34811; chebi:133144), C23H48NO7P, charge 0, SMILES CCCCCCCCCCCCCCCCCC(=O)O[C@H](CO)COP(=O)([O-])OCC[NH3+]
- phosphatidylethanolamine dioctadecanoyl (MNXM733923; seedM:cpd15533)
- H2O (WATER; mnx:WATER), H2O, charge 0, SMILES [H]O[H]
EC numbers: 3.1.1.32 (phospholipase A1)

The same reaction in each source database:
- ModelSEED rxn09135 (Phospholipase A1 (phosphatidylethanolamine, n-C18:0) (periplasm); PLIPA1E180pp; Phospholipase A1 (phosphatidylethanolamine, n-C18:0)): H2O + phosphatidylethanolamine dioctadecanoyl = H+ + ocdca + 2-Acyl-sn-glycero-3-phosphoethanolamine (n-C18:0)
- ModelSEED rxn30318 (Phospholipase A1 (phosphatidylethanolamine, n-C18:0) (periplasm); PLIPA1E180; Phospholipase A1 (phosphatidylethanolamine, n-C18:0)): H2O + phosphatidylethanolamine dioctadecanoyl = H+ + ocdca + 2-Acyl-sn-glycero-3-phosphoethanolamine (n-C18:0)
